fadR regulon
Escherichia coli K-12 MG1655, CoryneRegNet 7

Regulator gene: b1187, DNA-binding transcriptional dual regulator FadR

Activated targets (9):
- accA (b0185), acetyl-CoA carboxyltransferase subunit alpha: site GACAGGTCAGCTTTGAT, experimental (RegulonDB)
- fabI (b1288), enoyl-: site GCCAGGTCCGACCGGAG, experimental (RegulonDB)
- fabB (b2323), 3-oxoacyl-: site AACAAGTCCGATCAGCC, experimental (RegulonDB)
Operon starting at b3255
  - accB (b3255), biotin carboxyl carrier protein: site CCCTGATAAGACCAGTA, experimental (RegulonDB)
  - accC (b3256), biotin carboxylase: experimental (RegulonDB)
- iclR (b4018), DNA-binding transcriptional repressor IclR: site AACTGATCCGATGAGTT, experimental (RegulonDB)
- fabA (b0954), beta-hydroxyacyl-acyl carrier protein dehydratase/isomerase: site AACAAGTCCGATCAGTT, experimental (RegulonDB)
- fadR (b1187), DNA-binding transcriptional dual regulator FadR: site CTCTGGTATGATGAGTC, experimental (RegulonDB)
- accD (b2316), acetyl-CoA carboxyltransferase subunit beta: site AAGTGGTCGAACCGCGG, experimental (RegulonDB)

Repressed targets (9):
- fadE (b0221), acyl-CoA dehydrogenase: site AGGAGGTCTGACCACTT, experimental (RegulonDB)
Operon starting at b2342
  - fadI (b2342), 3-ketoacyl-CoA thiolase FadI: site AAGTGGTCTGACCTGAT, experimental (RegulonDB)
  - fadJ (b2341), multifunctional 3-hydroxyacyl-CoA dehydrogenase/3-hydroxyacyl-CoA epimerase/enoyl-CoA hydratase FadJ: experimental (RegulonDB)
- fadH (b3081), 2,4-dienoyl-CoA reductase: site AACTCATCCGACCACAT, experimental (RegulonDB)
Operon starting at b3846
  - fadB (b3846), multifunctional enoyl-CoA hydratase, 3-hydroxyacyl-CoA epimerase, Delta(3)-cis- Delta(2)-trans-enoyl-CoA isomerase, L-3-hydroxyacyl-CoA dehydrogenase: site ATCTGGTCGTACCAGAT, experimental (RegulonDB)
  - fadA (b3845), 3-ketoacyl-CoA thiolase: experimental (RegulonDB)
- fadM (b0443), long-chain acyl-CoA thioesterase FadM: site ACCAGTTATGACCTCTG, experimental (RegulonDB)
- uspA (b3495), universal stress protein A: site AGGATGGTCTTAACACT and GCTGGCCAGTCATCGAC, experimental (RegulonDB)
- fadL (b2344), long-chain fatty acid outer membrane channel/bacteriophage T2 receptor: site AGCTGGTCCGACCTATA and ACTGGTCTGATTTCTAA, experimental (RegulonDB)
